Gastrin/cholecystokinin type B receptor
Homo sapiens, CORUM

Synonyms: CCKBR homodimer
Functions: G protein-coupled receptor signaling pathway; cholecystokinin signaling pathway
Drugs: Proglumide is a gastrin-receptor antagonist used for the treatment of gastric and duodenal ulcers (PMID: 26518).
Cell line: COS cells
Purification: bioluminescence resonance energy transfer; fluorescent resonance energy transfer
Reference: PMID 14534299

Subunits (1):
- CCKBR (cholecystokinin B receptor): Gastrin/cholecystokinin type B receptor; 2 copies
